a 13-methyltetradecanoyl-[acp] (cpd48421) in ModelSEED biochemistry

formula C29H54N3O9PR2S, charge 0; SMILES *[NH2+][C@@H](COP(=O)([O-])OCC(C)(C)[C@@H](O)C(=O)NCCC(=O)NCCSC(=O)CCCCCCCCCCCC(C)C)C(*)=O

Synonyms: a 13-methyltetradecanoyl-[acyl-carrier protein]

MetaCyc 13-methyltetradecanoyl-ACPs

Consumed in:
- NAD + a 13-methyltetradecanoyl-[acp] <=> NADH + H+ + a (2E)-13-methyltetradec-2-enoyl-[acp] (rxn57455)
- H2O + a 13-methyltetradecanoyl-[acp] <=> H+ + ACP + 13-methylmyristoate (rxn57617)
- NADP + a 13-methyltetradecanoyl-[acp] <=> NADPH + H+ + a (2E)-13-methyltetradec-2-enoyl-[acp] (rxn57738)
- Malonyl-acyl-carrierprotein- + a 13-methyltetradecanoyl-[acp] <=> CO2 + ACP + a 15-methyl-3-oxohexadecanoyl-[acp] (rxn58018)